Pathway figure: Pathway visualisation
Paper: Metabolomics of World Trade Center-Lung Injury: a machine learning approach. George Crowley, et al. BMJ Open Respir Res. 2018;5(1):e000274. PMC6135464, F5
Possible Homo sapiens genes, matched automatically to the figure's text: TES, GAN, AN, SI

Caption: Pathway visualisation. Metabolic pathways of sphingolipids and phospholipids reveal pathways involving key metabolites, and that sphingolipid metabolism is linked with phospholipid metabolism by long-chain fatty acid metabolism. Node size correlates to fold change (red—up, blue—down, cases of World Trade Center Lung Injury/control).
